Fur regulon
Bacteroides plebeius DSM 17135, RegPrecise 3

Biological process: Iron homeostasis
Effector: Iron ion, (Fe2+)
Regulator family: FUR
Regulator locus tag: BACPLE_02438
Regulog: Fur - Bacteroidaceae
Regulator type: Transcription factor
Regulation mode: repressor
Size: 2 genes in 1 operons
Method: comparative genomics reconstruction; positions are relative to the first gene's start codon

Regulated operons:
- feoB-BF1354. Site: ATTTAAAAACATTCTAAAT at -79 (score 6.6). Genes: feoB (BACPLE_02228): Ferrous iron transport protein B; BF1354 (BACPLE_02227): hypothetical protein.
